Organism: Homo sapiens
EC: 6.3.1.17, 6.3.2.41
General function: Involved in catalytic activity
Specific function: Catalyzes the synthesis of beta-citryl-glutamate and N-acetyl-aspartyl-glutamate. Beta-citryl-glutamate is synthesized more efficiently than N-acetyl-aspartyl-glutamate (By similarity).
Domains: RimK (PF08443)

Reactions
Adenosine triphosphate + N-Acetyl-L-aspartic acid + Glutamic acid = ADP+Phosphate + N-acetylaspartyl-glutamate (experimental data)

Associated metabolites
Manganese; Adenosine triphosphate; Citric acid; L-Glutamic acid; ADP; Phosphate; N-Acetyl-L-aspartic acid

Gene Ontology
Biological process: cellular protein modification process
Cellular component: cytoplasm
Function: catalytic activity; atp binding; adenyl ribonucleotide binding; adenyl nucleotide binding; binding; purine nucleoside binding; nucleoside binding
Molecular function: metal ion binding; citrate-L-glutamate ligase activity; ATP binding; N-acetyl-L-aspartate-L-glutamate ligase activity; acid-amino acid ligase activity
Process: protein modification process; macromolecule modification; macromolecule metabolic process; metabolic process

References
PMID 14702039, PMID 15489334, PMID 10574462

Protein: Beta-citryl-glutamate synthase B (gene RIMKLB, UniProt Q9ULI2, HMDBP08854, locus 12p13.31); also called N-acetyl-aspartyl-glutamate synthetase B, Ribosomal protein S6 modification-like protein B, NAAG synthetase B, NAAGS